Biotin biosynthesis in Polaromonas sp. (strain JS666 / ATCC BAA-500)

Class: Cofactor biosynthesis

Member: 8-amino-7-oxononanoate synthase 1, gene bioF1 (Bpro_0898), UniProt Q12F38, EC 2.3.1.47
  6-carboxyhexanoyl-[ACP] + L-alanine + H(+) = (8S)-8-amino-7-oxononanoate + holo-[ACP] + CO2 [RHEA:42288]
  Cofactors: pyridoxal 5'-phosphate
  Function: Catalyzes the decarboxylative condensation of pimeloyl-[acyl-carrier protein] and L-alanine to produce 8-amino-7-oxononanoate (AON), [acyl-carrier protein], and carbon dioxide.
  Evidence for the pathway: by sequence model
Member: 8-amino-7-oxononanoate synthase 2, gene bioF2 (Bpro_1579), UniProt Q12D74, EC 2.3.1.47
  6-carboxyhexanoyl-[ACP] + L-alanine + H(+) = (8S)-8-amino-7-oxononanoate + holo-[ACP] + CO2 [RHEA:42288]
  Cofactors: pyridoxal 5'-phosphate
  Evidence for the pathway: by sequence model

Sub-pathway: biotin from 7,8-diaminononanoate
Step 2 of 2: Biotin synthase 1, gene bioB1 (Bpro_0897), UniProt Q12F39, EC 2.8.1.6
  (4R,5S)-dethiobiotin + (sulfur carrier)-SH + 2 reduced [2Fe-2S]-[ferredoxin] + 2 S-adenosyl-L-methionine = (sulfur carrier)-H + biotin + 2 5'-deoxyadenosine + 2 L-methionine + 2 oxidized [2Fe-2S]-[ferredoxin] [RHEA:22060]
  Cofactors: [4Fe-4S] cluster, [2Fe-2S] cluster
  Evidence for the pathway: by sequence model
Step 2 of 2: Biotin synthase 2, gene bioB2 (Bpro_1580), UniProt Q12D73, EC 2.8.1.6
  (4R,5S)-dethiobiotin + (sulfur carrier)-SH + 2 reduced [2Fe-2S]-[ferredoxin] + 2 S-adenosyl-L-methionine = (sulfur carrier)-H + biotin + 2 5'-deoxyadenosine + 2 L-methionine + 2 oxidized [2Fe-2S]-[ferredoxin] [RHEA:22060]
  Cofactors: [4Fe-4S] cluster, [2Fe-2S] cluster
  Evidence for the pathway: by sequence model
